Operon: DNA Biosynthesis/Heat Shock Protein (SMP0001886, PW001872)

Organism: Escherichia coli
Category: Signaling

Summary
The dnaKJ operon in E. coli contains two genes which produce two chaperone and heat shock proteins. Heat shock proteins are induced when cellular stress is present. In addition to heat shock, this stress can also be caused by toxins such as heavy metals in the cell's environment. In this case, the operon is activated by RNA polymerase sigma factor RpoH, also know as sigma 32 or sigma H. This protein is produced when the bacteria is exposed to heat or other stress, and allows other heat shock proteins to be expressed. The first gene in the operon, dnaK, encodes the protein chaperone DnaK, also known as the 70 kilodalton heat shock protein (Hsp70). This chaperone binds to partially synthesized proteins and prevents them from aggregating before folding can occur. It can also bind to proteins that are transported across the cell membrane, as they remain unfolded until they are in place and are at risk for aggregation. When the cell is stressed, proteins can become damaged, leading to unfolding and aggregation. Hsp70 can bind to these proteins, preventing aggregation and allowing proper refolding. The second gene, dnaJ, encodes the protein chaperone DnaJ, which is also known as the 40 kilodalton heat shock protein (Hsp40). This protein also interacts with unfolded protein chains to prevent their aggregation

Steps
1. Chaperone protein DnaJ => Chaperone protein DnaJ (dnaJ); in Cytosol
2. Chaperone protein DnaJ => terminator; in Cytosol
3. Promoter => Chaperone protein DnaK; in Cytosol
4. Chaperone protein DnaK => Chaperone protein DnaK (dnaK); in Cytosol

Regulation
Sigma 32 activates (+) Promoter

Proteins
RNA polymerase sigma factor RpoH (rpoH, P0AGB3); Chaperone protein DnaK (dnaK, P0A6Y8); Chaperone protein DnaJ (dnaJ, P08622)

References
PMID 3003084, PMID 19114495, PMID 22832197